MNXR202045: reaction in the MetaNetX namespace

Reaction: petunidin (MNXM107692) + UDP-alpha-D-glucose (MNXM1364019) = UDP (MNXM1102128) + petunidin 3-O-beta-D-glucoside (MNXM1371074)
Mass and charge balanced.
Compounds:
- petunidin (MNXM107692; chebi:193101), C16H11O7, charge -1, SMILES COC1=CC(C2=C([O-])C=C3C([O-])=CC(O)=CC3=[O+]2)=CC(O)=C1O
- UDP-alpha-D-glucose (MNXM1364019; chebi:58885), C15H22N2O17P2, charge -2, SMILES O=C1C=CN([C@@H]2O[C@H](COP(=O)([O-])OP(=O)([O-])O[C@H]3O[C@H](CO)[C@@H](O)[C@H](O)[C@H]3O)[C@@H](O)[C@H]2O)C(=O)N1
- UDP (MNXM1102128; chebi:58223), C9H11N2O12P2, charge -3, SMILES O=C1C=CN([C@@H]2O[C@H](COP(=O)([O-])OP(=O)([O-])[O-])[C@@H](O)[C@H]2O)C(=O)N1
- petunidin 3-O-beta-D-glucoside (MNXM1371074; chebi:193103), C22H22O12, charge 0, SMILES COC1=CC(C2=[O+]C3=C(C=C2O[C@@H]2O[C@H](CO)[C@@H](O)[C@H](O)[C@H]2O)C([O-])=CC(O)=C3)=CC(O)=C1O

The same reaction in each source database:
- Rhea 74139: petunidin + UDP-alpha-D-glucose = petunidin 3-O-beta-D-glucoside + UDP
